luteolin triglucuronide biosynthesis

Organisms with evidence: Secale cereale
Source: PlantCyc 17.0

Identifier: PWY-7444
Pathway class: Flavone Biosynthesis
Linked pathways: luteolin 7-O-[β-D-glucosyluronate-(1,2)-β-D-glucosiduronate]-4'-O-β-D-glucosiduronate -> luteolin triglucuronide degradation; luteolin -> luteolin biosynthesis
Expected taxonomic range: Magnoliopsida
References: PMID 3738520, 24177970

Summary:
Developing primary leaves of Secale cereale show a very distinct compartmentation and tissue specificity of flavonoids. C-glucosyl-apigenin-O-glucosides such as isovitexin arabinoside and galactoside have been found exclusively in the epidermal tissues of rye primary leaves whereas luteolin glucuronide such as luteolin 7-O-β-D-glucuronide and luteolin 7-O-[β-D-glucuronosyl-(1,2)-β-D-glucuronide]-4'-O-β-D-glucuronide accumulate only in the photosynthetically active mesophyll of the primary leaves of this plant. It appears that a connection exists between organogenesis, i.e. the primary leaf development and tissue specific distribution and metabolism of flavonoids. The physiological role of luteolin and its glucuronide descendants has not yet fully established, however a novel function of luteolin was found in the interaction of alfalfa and Rhizobium meliloti as an inducer molecule for nodulation genes [PMID 3738520]. The pathway of luteolin triglucuronide consists of three sequential steps carried out by three position specific flavone glucuronosyltransferases, i.e. luteolin-7-O-glucuronosyltransferase (LGT) which glucuronidates luteolin in the 7-O-position of the A-ring, the luteolin-7-O-glucuronide-2"-O-glucuronosyltransferase (LMT) which adds a further D-glucuronate to the 2"-position of the first added D-glucuronate and the luteolin-7-O-diglucuronide 4'-O-glucuronosyltransferase (LDT) which specifically glucuronidates the 4'-position of the C-ring. The first two steps occur in the cytosol which has been confirmed by the cytosolic location of the corresponding enzymes LGT and LMT by means of cellular fractionation. The last step of the pathway is carried out in the vacuole where the final product luteolin 7-O-[β-D-glucuronosyl-(1,2)-β-D-glucuronide]-4'-O-β-D-glucuronide is stored and the LDT has been found to operate [PMID 24177970]. The luteolin triglucuronide biosynthesis seems to occur in dependence of the age of the developing leaves. The final product luteolin 7-O-[β-D-glucuronosyl-(1,2)-β-D-glucuronide]-4'-O-β-D-glucuronide accumulates until day 5 of leaf development coinciding with high activities of the involved glucuronosyltransferases LGT, LMT and LDT. After day 5 a sharp drop of the luteolin trigucuronide is observed. It appears that luteolin 7-O-[β-D-glucuronosyl-(1,2)-β-D-glucuronide]-4'-O-β-D-glucuronide is then transported to the apoplastic space where it is subjected to degradation (see luteolin triglucuronide degradation).

Steps:
1. luteolin + UDP-α-D-glucuronate => luteolin 7-O-β-D-glucuronide + UDP (EC 2.4.1.189; LUTEOLIN-7-O-GLUCORONOSYLTRANSFERASE-RXN)
   enzyme: luteolin 7-O-glucuronosyltransferase [Secale cereale], gene not recorded; activated by Ca2+, Mg2+; inhibited by UDP (uncompetitive), luteolin. Note: Glucuromdation of luteolin that terminates its biosynthesis is carried out by three position specific flavone glucuronosyltransferases namely luteolin 7-O-glucuronosyltransferase (LGT), luteolin 7-O-glucuronide-glucuronosyltransferase (LMT) and luteolin 7-O-diglucuronide-glucuronosyltransferase (LDT). Enzymatic assays using partially purified enzymes from Secale cereale (rye) primary leaves revealed that they are not only position specific but also substrate specific. Further these enzymes did not show significant activity towards UDP-glucose, UDP-galactose, or UDP-xylose as sugar donors.
2. luteolin 7-O-β-D-glucuronide + UDP-α-D-glucuronate => H+ + luteolin 7-O-β-D-diglucuronide + UDP (EC 2.4.1.190; 2.4.1.190-RXN)
   enzyme: luteolin-7-O-glucuronide 2"-O-glucuronosyltransferase [Secale cereale], gene not recorded; activated by Mg2+, Ca2+; inhibited by luteolin, UDP (uncompetitive). Note: Glucuromdatlon of luteolin that terminates its biosynthesis is carried out by three position specific flavone glucuronosyltransferases namely luteolin 7-O-glucuronosyltransferase (LGT), luteolin 7-O-glucuronide-glucuronosyltransferase (LMT) and luteolin 7-O-diglucuronide-glucuronosyltransferase (LDT). Enzymatic assays using partially purified enzymes from Secale cereale (rye) primary leaves revealed that they are not only position specific but also substrate specific. Further these enzymes did not show significant activity towards UDP-glucose, UDP-galactose, or UDP-xylose as sugar donors.
3. UDP-α-D-glucuronate + luteolin 7-O-β-D-diglucuronide => H+ + UDP + luteolin 7-O-[β-D-glucosyluronate-(1,2)-β-D-glucosiduronate]-4'-O-β-D-glucosiduronate (EC 2.4.1.191; 2.4.1.191-RXN)
   enzyme: luteolin-7-O-diglucuronide 4'-O-glucuronosyltransferase [Secale cereale], gene not recorded; inhibited by UDP (uncompetitive), luteolin. Note: Glucuromdatlon of luteolin that terminates its biosynthesis is carried out by three position specific flavone glucuronosyltransferases namely luteolin 7-O-glucuronosyltransferase (LGT), luteolin 7-O-glucuronide-glucuronosyltransferase (LMT) and luteolin 7-O-diglucuronide-glucuronosyltransferase (LDT). Enzymatic assays using partially purified enzymes from Secale cereale (rye) primary leaves revealed that they are not only position specific but also substrate specific. Further these enzymes did not show significant activity towards UDP-glucose, UDP-galactose, or UDP-xylose as sugar donors.
